Candidate Homo sapiens genes, from OCR of the figure and alias matching: AGTR1, ANGPT2, VPS51, ACE, PIK3CA, PIK3CB, PIK3CD, PIK3CG, PIK3R3, PIK3R4, PIK3R5, PIK3R6, PIK3R1, PIK3R2, AKT1, AKT2, AKT3

Caption: The signal pathways of BGP preventing myocardial hypertrophy and myocardial fibrosis in SHR rats
Paper: Effects of Long-Term Administration of Bovine Bone Gelatin Peptides on Myocardial Hypertrophy in Spontaneously Hypertensive Rats. Songmin Cao, et al. Nutrients. 2023 Dec;15(24). PMC10745459, F6
Pathway figure: Long-Term Administration of Bovine Bone Gelatin Peptides on Myocardial Hypertrophy in Spontaneously Hypertensive Rats
